# Indole-3-acetaldoxime N-oxide + L-Cysteine <=> S-(Indolylmethylthiohydroximoyl)-L-cysteine + H2O
KEGG reaction R08608

## Equation
Indole-3-acetaldoxime N-oxide + L-Cysteine <=> S-(Indolylmethylthiohydroximoyl)-L-cysteine + H2O

## Compounds
H2O (C00001, H2O)
L-Cysteine (C00097, C3H7NO2S)
S-(Indolylmethylthiohydroximoyl)-L-cysteine (C16518, C13H15N3O3S)
Indole-3-acetaldoxime N-oxide (C17204, C10H10N2O2)

## Comment
Reaction class
RC01705  C00097_C16518
RC02367  C16518_C17204
